CTF1
Type: protein
Organism: Homo sapiens
Identifier: Q16619
Protein name: Cardiotrophin-1

Targets:
CTF1 up-regulates IL6ST by binding. PMID 9030543
CTF1 up-regulates LIFR by binding. PMID 11834704
CTF1 represses the expression of GCH1 by transcriptional regulation (indirect). PMID 12859689
CTF1 represses the expression of TH by transcriptional regulation (indirect). PMID 12859689